# probable transcriptional regulator (PA3895)

Organism: Pseudomonas aeruginosa PAO1
Location: Cytoplasmic
General function: regulation of transcription, DNA-templated
Specific function: sequence-specific DNA binding transcription factor activity